Regulon: Zur regulon
Organism: Bacteroides dorei DSM 17855
Source: RegPrecise 3
Regulator type: Transcription factor
Regulation mode: repressor
Size: 6 genes in 3 operons
Method: comparative genomics reconstruction; positions are relative to the first gene's start codon
Biological process: Zinc homeostasis
Effector: Zinc ion, (Zn2+)
Regulator family: FUR
Regulator locus tag: BACDOR_03935
Regulog: Zur - Bacteroidaceae

Regulated operons:
- copA. Site: TTGCAACAAGATTGCAT at -69 (score 5.7). Genes: copA (BACDOR_04615): Copper-translocating P-type ATPase (EC 3.6.3.4).
- czcB-czcA-czcC. Site: CCGCAACTTTGTTGCAT at -141 (score 5.3). Genes: czcB (BACDOR_03390): Zinc efflux system, CzcB protein; czcA (BACDOR_03391): Zinc efflux system, CzcA protein; czcC (BACDOR_03392): Zinc efflux system, CzcC protein.
- zntA-zur. Site: TTGCAATTTAGTTGCAT at -58 (score 5.8). Genes: zntA (BACDOR_03936): Zinc-regulated zinc transporting ATPase ZntA; zur (BACDOR_03935): Zinc homeostasis transcriptional regulator Zur, Fur family.
